One subsystem of Ankrah2021 - Genome scale metabolic model of Drosophila gut microbe Lactobacillus plantarum (BioModels MODEL2002040006), a genome-scale metabolic model of Lactiplantibacillus plantarum: 17 reactions and 20 genes.

- D-Glucose 6-phosphate + NADP+ <-> 6-phospho-D-glucono-1,5-lactone + H+ + NADPH in the cytoplasm. Glucose 6-phosphate dehydrogenase (EC 1.1.1.49), encoded by LpDm1_0648.
- 6-phospho-D-glucono-1,5-lactone + H2O -> 6-Phospho-D-gluconate + H+ in the cytoplasm. 6-phosphogluconolactonase (EC 3.1.1.31), encoded by LpDm1_1457.
- 6-Phospho-D-gluconate + NADP+ -> CO2 + NADPH + D-Ribulose 5-phosphate in the cytoplasm. Phosphogluconate dehydrogenase (EC 1.1.1.44), encoded by LpDm1_1902 or LpDm1_1689.
- D-Ribulose 5-phosphate <-> D-Xylulose 5-phosphate in the cytoplasm. Ribulose 5-phosphate 3-epimerase (EC 5.1.3.1), encoded by LpDm1_2885 or LpDm1_1775.
- Glyceraldehyde 3-phosphate + Sedoheptulose 7-phosphate <-> alpha-D-Ribose 5-phosphate + D-Xylulose 5-phosphate in the cytoplasm. Transketolase (EC 2.2.1.1), encoded by LpDm1_1142 or LpDm1_1006.
- alpha-D-Ribose 5-phosphate <-> D-Ribulose 5-phosphate in the cytoplasm. Ribose-5-phosphate isomerase (EC 5.3.1.6), encoded by LpDm1_2103 or LpDm1_0851.
- D-Fructose 6-phosphate + Glyceraldehyde 3-phosphate <-> D-Erythrose 4-phosphate + D-Xylulose 5-phosphate in the cytoplasm. Transketolase (EC 2.2.1.1), encoded by LpDm1_1006 or LpDm1_1142.
- Glyceraldehyde 3-phosphate + Sedoheptulose 7-phosphate <-> D-Erythrose 4-phosphate + D-Fructose 6-phosphate in the cytoplasm. Transaldolase (EC 2.2.1.2), encoded by LpDm1_1005.
- Phosphate + D-Xylulose 5-phosphate <-> Acetyl phosphate + Glyceraldehyde 3-phosphate + H2O in the cytoplasm. PKL (EC 4.1.2.9), encoded by LpDm1_0666 or LpDm1_0994.
- ATP + D-Gluconate -> 6-Phospho-D-gluconate + ADP + H+ in the cytoplasm. Gluconokinase (EC 2.7.1.12), encoded by LpDm1_1690.
- ATP + D-Ribose -> ADP + H+ + alpha-D-Ribose 5-phosphate in the cytoplasm. Ribokinase (EC 2.7.1.15), encoded by LpDm1_2341 or LpDm1_2976.
- 2-Dehydro-3-deoxy-D-gluconate + ATP -> 2-Dehydro-3-deoxy-D-gluconate 6-phosphate + ADP + H+ in the cytoplasm. 2-dehydro-3-deoxygluconokinase (EC 2.7.1.178, 2.7.1.45), encoded by no_DmCS_equivalent.
- ATP + Thyminose -> 2-Deoxy-D-ribose 5-phosphate + ADP + H+ in the cytoplasm. Deoxyribokinase (EC 2.7.1.15), encoded by LpDm1_2341 or LpDm1_2976.
- 2-Deoxy-D-ribose 5-phosphate -> Acetaldehyde + Glyceraldehyde 3-phosphate in the cytoplasm. Deoxyribose-phosphate aldolase (EC 4.1.2.4), encoded by no_DmCS_equivalent.
- 2-Deoxy-D-ribose 1-phosphate <-> 2-Deoxy-D-ribose 5-phosphate in the cytoplasm. Phosphopentomutase 2 (deoxyribose) (EC 5.4.2.7), encoded by non-geneassociatedreaction.
- ATP + L-Ribulose -> ADP + H+ + L-Ribulose 5-phosphate in the cytoplasm. RBLK1 (EC 2.7.1.16), encoded by LpDm1_0989 or LpDm1_1398.
- ATP + Ribitol -> ADP + H+ + D-Ribitol 5-phosphate in the cytoplasm. RBLK2 (EC 2.7.1.16), encoded by LpDm1_0989.

Genes: LpDm1_0648, LpDm1_1457, LpDm1_1690, LpDm1_1902, LpDm1_1689, LpDm1_2885, LpDm1_1775, LpDm1_2103, LpDm1_0851, LpDm1_1142, LpDm1_1006, LpDm1_1005, LpDm1_2341, LpDm1_2976, no_DmCS_equivalent, LpDm1_0666, LpDm1_0994, non-geneassociatedreaction, LpDm1_0989, LpDm1_1398

Subsystem: Pentose phosphate pathway